Reaction pattern (SMIRKS) and its reactant and product patterns
[#8:1]([H])-[#6:2](-[#6:9](-[#8-:10])=[O:11])=[#6:3](-[#1,#6,#17:12])-[#6:4]=[#6:5]-[#6](-[#8-])=O
[#8-:10]-[#6:9](=[O:11])-[#6:2](=[O:1])-[#6:3](-[#1,#6,#17:12])-[#6:4]=[#6:5]

Rule vic-Dihydroxybenzenoid + 1-Amino-2-hydroxybenzenoid > 2-Oxopent-4-enoate derivative + Carboxylate + 2-Amino-2,4-dienoate derivate + Carboxylate: [#8:1]([H])-[#6:2](-[#6:9](-[#8-:10])=[O:11])=[#6:3](-[#1,#6,#17:12])-[#6:4]=[#6:5]-[#6](-[#8-])=O>>[#8-:10]-[#6:9](=[O:11])-[#6:2](=[O:1])-[#6:3](-[#1,#6,#17:12])-[#6:4]=[#6:5]